Curated chemical-gene interactions, Comparative Toxicogenomics Database
Organism: Gallus gallus

The compound results in increased activity of protein:
- ALAS1 (PMID 7157408)

Compound: Malathion (MeSH D008294)
